MNXR171055: (2E,6E)-farnesyl-diphosphate diphosphate-lyase [cyclizing, (-)-epieremophilene-forming]

Reaction: diphosphate (MNXM11) + (-)-5-epi-eremophilene (MNXM746758) = (2E,6E)-farnesyl diphosphate (MNXM1363833)
Mass and charge balanced.
EC numbers: 4.2.3.199 ((-)-5-epieremophilene synthase)

The same reaction in each source database:
- KEGG R12261 ((2E,6E)-farnesyl-diphosphate diphosphate-lyase [cyclizing, (-)-epieremophilene-forming]): trans,trans-Farnesyl diphosphate <=> (-)-5-Epieremophilene + Diphosphate
- MetaCyc RXN-20044: (2E,6E)-farnesyl diphosphate => (-)-5-epieremophilene + diphosphate
- Rhea 58168: (2E,6E)-farnesyl diphosphate = (-)-5-epi-eremophilene + diphosphate
